The TORC1-Greatwall-PP2AB55Dpathway and its associated factors in S
Nutrient Signaling via the TORC1-Greatwall-PP2AB55δ Pathway Is Responsible for the High Initial Rates of Alcoholic Fermentation in Sake Yeast Strains of Saccharomyces cerevisiae. Daisuke Watanabe, et al. Appl Environ Microbiol. 2019 Jan 1;85(1):e02083-18. PMC6293112, F1

The TORC1-Greatwall-PP2AB55δpathway and its associated factors in S. cerevisiae. Increased Sfp1p-targeted gene expression and decreased Gln3p-, Gat1p-, Gcn4p-, and Msn2/4p-targeted gene expression were observed in sake yeast cells, suggesting high TORC1 activity. TORC1, target of rapamycin complex 1; PP2AB55δ, protein phosphatase 2A complexed with a regulatory subunit B55δ; SEACIT, Seh1p-associated protein complex inhibiting TORC1; PKA, protein kinase A; NCR, nitrogen catabolite repression; GAAC, general amino acid control.

Possible Homo sapiens genes, matched automatically to the figure's text: MTG1, CRTC1, PRKAR1A, PRKAR1B, PRKAR2A, PRKAR2B, PRKACA, PRKACB, PRKACG, MASTL, ENSA, IGKV1OR2-108
